Tln1 (MGI:MGI:1099832)
Organism: Mus musculus
Type: Gene Ontology causal activity model

Annotated activities:
- Tln1 acts causally upstream of or within cell-substrate junction assembly [PMID 12867986]
- Tln1 acts causally upstream of or within cortical actin cytoskeleton organization [PMID 12867986]
Other statements:
- Tln1 (located in focal adhesion) [PMID 11807098]